Curated chemical-gene interactions, Comparative Toxicogenomics Database
Organism: Cricetulus griseus

The compound results in increased cleavage of protein:
- CASP3, CASP7 (PMID 33017620)

The compound results in increased expression of protein:
- H2AX (PMID 33017620)

The compound results in increased mutagenesis of gene:
- HPRT1 (PMID 33017620)

Interactions in context:
- Butylated Hydroxytoluene inhibits the reaction [the compound results in increased expression of H2AX protein] (PMID 33017620)
- Butylated Hydroxytoluene inhibits the reaction [the compound results in increased mutagenesis of HPRT1 gene] (PMID 33017620)

Effects on cell and tissue processes:
- the compound results in increased apoptotic process, in CHO Cells (PMID 33017620)
- the compound results in decreased cellular metabolic process, in CHO Cells (PMID 33017620)
- the compound results in increased cellular response to DNA damage stimulus, in CHO Cells (PMID 33017620)
- Butylated Hydroxytoluene inhibits the reaction [the compound results in increased cellular response to DNA damage stimulus], in CHO Cells (PMID 33017620)
- the compound affects lipid catabolic process, in CHO Cells (PMID 33017620)
- [the compound affects lipid catabolic process] which results in increased abundance of Malondialdehyde, in CHO Cells (PMID 33017620)
- Butylated Hydroxytoluene inhibits the reaction [[the compound affects lipid catabolic process] which results in increased abundance of Malondialdehyde], in CHO Cells (PMID 33017620)
- the compound results in increased superoxide dismutase activity, in CHO Cells (PMID 33017620)

Compound: 7-ketocholesterol (MeSH C003001)
